Compound: Bicalutamide
KEGG compound C08160

Properties
  Formula: C18H14F4N2O4S
  Exact mass: 430.0610
  Mol weight: 430.37

Comment
  Same as: D00961

Cross-references
  CAS: 90357-06-5
  PubChem: 10360
  ChEBI: 3090
  PDB-CCD: 0U9[PDBj]
  NIKKAJI: J391.515H
